mitochondrial import inner membrane translocase subunit TIM9
KEGG ortholog K17777
Symbol: TIM9

Functional classification
* KEGG Orthology (KO) > Brite Hierarchies > Protein families: genetic information processing > Mitochondrial biogenesis
* KEGG Orthology (KO) > Brite Hierarchies > Protein families: signaling and cellular processes > Transporters
* Mitochondrial biogenesis > Mitochondrial protein import machinery > Inter membrane space > Transporter inner membrane (TIM) 9/10 complex
* Transporters > Other transporters > Primary active transporters

Genes in model organisms
* Homo sapiens (human): TIMM9
* Mus musculus (house mouse): Timm9
* Drosophila melanogaster (fruit fly): Tim9a
* Caenorhabditis elegans (nematode): tin-9.1
* Saccharomyces cerevisiae (budding yeast): TIM9
* Arabidopsis thaliana (thale cress): TIM9
* Rattus norvegicus (rat): Timm9
* Danio rerio (zebrafish): timm9
* Schizosaccharomyces pombe (fission yeast): tim9
* Oryza sativa japonica (Japanese rice): OsJ_36586, 9271541

Cross-references
* TC: 3.A.8.1

References
* Ivanova E et al. Assembly of the mitochondrial Tim9-Tim10 complex: a multi-step reaction with novel intermediates. J Mol Biol 375:229-39 (2008) PMID:18022191
* Vial S et al. Assembly of Tim9 and Tim10 into a functional chaperone. J Biol Chem 277:36100-8 (2002) PMID:12138093
